Mazaticol (INN)
KEGG drug D08157

Properties:
Formula: C21H27NO3S2
Exact mass: 405.1432
Mol weight: 405.58

Efficacy:
Antiparkinsonian, Muscarinic acetylcholine receptor antagonist

Pathways of the targets:
Neuroactive ligand-receptor interaction (hsa04080)
Cholinergic synapse (hsa04725)

Class:
Neuropsychiatric agent
DG01491  Muscarinic cholinergic receptor antagonist
DG01745  Anticholinergic antiparkinson agent
DG01967  Antiparkinson agent

Classification:
Anatomical Therapeutic Chemical (ATC) classification > N NERVOUS SYSTEM > N04 ANTI-PARKINSON DRUGS > N04A ANTICHOLINERGIC AGENTS > N04AA Tertiary amines > N04AA10 Mazaticol
Drug groups > Neuropsychiatric agent > DG01491  Muscarinic cholinergic receptor antagonist > DG01745  Anticholinergic antiparkinson agent > DG00857  Mazaticol
Drug groups > Neuropsychiatric agent > DG01967  Antiparkinson agent > DG00857  Mazaticol
Target-based classification of drugs > G Protein-coupled receptors > Rhodopsin family > Acetylcholine (muscarinic) > CHRM

Comment:
ATC code: N04AA10
Chemical structure group: DG00857

Cross-references:
CAS: 42024-98-6
PubChem: 96024847
LigandBox: D08157
J-GLOBAL: J343.943G
